A drug

Properties
* Component: Ethinyl estradiol, Etonogestrel

Efficacy
* Contraceptive

Name of this drug: Ethinylestradiol and etonogestrel
KEGG drug D11655
Also called: Nuvaring (TN); Eluryng (TN)

Classification
* USP drug classification > Contraceptives > Contraceptives, Other > Ethinyl Estradiol/ Etonogestrel
* New drug approvals in the USA [br08319.html] > New molecular entities and new therapeutic biological products

Comment
* Product: D11655<US>

Cross-references
* CAS: 131562-74-8
* PubChem: 405226522
